Scaffolding Proteins: Not Such Innocent Bystanders
Scaffolding Proteins: Not Such Innocent Bystanders. F. Donelson Smith, et al. Curr Biol. ;23(12):R515-R517. PMC3924780, F1

(A) In yeast, mitotic exit requires Nud1 phosphorylation by Cdc15. This essential step causes recruitment of the Dbf2–Mob1 kinase complex to spindle pole bodies, where it is activated by Cdc15 (adapted from []). (B) In mammalian cells, Cdk1–cyclinB phosphorylates the AKAP gravin during the cell cycle, and allows phosphorylation-dependent binding of Plk1. Active Plk1 recruitment in the complex is then able to locally phosphorylate targets that are crucial for cell-cycle progression. (C) A third example of phosphorylation-dependent interactions comes from scaffolding in the Wnt signaling pathway. Axin is a scaffolding protein that participates in both β-catenin ‘stabilization complexes’ and β-catenin ‘destruction’ complexes. The formation of these complexes is dependent on phosphorylation–dephosphorylation cycles that are based on the balance between GSK3β and PP1cγ (PP1) activities (adapted from []).

Text mining of the figure suggests these Homo sapiens genes: CDK1, LRP6, PLK1, GSK3B, CTNNB1
